Regulon: RCA1 regulon
Organism: Candida auris B8441
Source: YEASTRACT+
Targets: 42 genes: 0 with DNA binding evidence, 42 with expression evidence, 0 with both
Sign: positive means that the factor raises the gene's expression
Systematic name: B9J08_001270

RNA-seq analysis - WT vs TF Deletion (indirect evidence; PMID 40638387). Strain 462/P/14. Condition: Overnight YPD (1% yeast extract, 2% peptone and 2% glucose) cultures were reinoculated at an OD600 of 0.2 into fresh YPD medium and cultivated until reaching an OD600 of 2.5 (planktonic cell at exponential phase) at 30°C with aeration and 200 rpm agitation. Transcription factor gene deletion. Genes positively regulated (28):
GPA2, MKC1, TPK2, EFG1, MSN4, XOG1, ERG3, RHO1, PGA52, HSP60, WOR1, FBA1, PGA4, SET1, CAS5, PGA26, RTG3, ERG25, MET6, GLC7, ACE2, ACT1, SNQ2, RCA1, ERG11,
SLY41, SOD6, CRZ1

RNA-seq analysis - WT vs TF Deletion (indirect evidence; PMID 40638387). Strain 462/P/14. Condition: Overnight YPD (1% yeast extract, 2% peptone and 2% glucose) cultures were reinoculated at an OD600 of 0.2 into fresh YPD medium and cultivated until reaching an OD600 of 2.5 (planktonic cell at exponential phase) at 30°C with aeration and 200 rpm agitation. Transcription factor gene deletion. Genes negatively regulated (14):
CIT1, ERG4, MEC1, HMG1, PDE2, RPN4, MDR1, ERG12, HSX11, DOT1, PEA2, PRP22, NCP1, CNB1
